Inositol phosphatases in the plant inositol (Ins) signaling pathways under stress
The Function of Inositol Phosphatases in Plant Tolerance to Abiotic Stress. Qi Jia, et al. Int J Mol Sci. 2019 Aug;20(16):3999. PMC6719168, F1

Schematic representation of inositol phosphatases in the plant inositol (Ins) signaling pathways under stress. It illustrated the network of the inositol phosphate (IP) and phosphoinositide (PI) signaling pathway, together with the stress responding processes, such as the ABA pathway, Ca2+ release, and ROS generation. The dashed arrows indicated the putative pathways. Ins is soluble, whereas phosphatidylinositol (PtdIns) is bound to the membrane. In the Ins signaling pathways, inositol(1,4,5)trisphosphate (Ins(1,4,5)P3, IP3), phytic acid (InsP6), diacylglycerol (DAG), and phosphatidic acid (PA) are all signaling molecules. ABA—abscisic acid, DGPP—diacylglycerolpyrophosphate, Glc6P—glucose-6-phosphate, IMP—inositol monophosphatase, IPK—inositol polyphosphate multi kinase, MIPS—myo-inositol-3-phosphate synthase, P—phosphate, PIP5K—PtIns4P 5-kinase, PI4K—phosphatidylinositol 4-kinase, PIS—phosphatidylinositol synthase, PKC—protein kinase C, PLC—phospholipase C, PPx-InsPs—pyrophosphates, PTEN—phosphatase and tensin homologue deleted on chromosome 10, PtdIns—phosphatidylinositol, ROS—reactive oxygen species, SAC—suppressor of actin, 5PTases—inositol polyphosphate 5-phosphatases.
